Malonyl-CoA biosynthesis in Acinetobacter baumannii (strain AB0057)

Class: Lipid metabolism

Sub-pathway: malonyl-CoA from acetyl-CoA
Step 1 of 1: Acetyl-coenzyme A carboxylase carboxyl transferase subunit alpha, gene accA (AB57_0711), UniProt B7I6A3, EC 2.1.3.15
  N(6)-carboxybiotinyl-L-lysyl-[protein] + acetyl-CoA = N(6)-biotinyl-L-lysyl-[protein] + malonyl-CoA [RHEA:54728]
  Location: Cytoplasm
  Evidence for the pathway: by sequence model
Step 1 of 1: Acetyl-coenzyme A carboxylase carboxyl transferase subunit beta, gene accD (AB57_3372), UniProt B7I8K1, EC 2.1.3.15
  N(6)-carboxybiotinyl-L-lysyl-[protein] + acetyl-CoA = N(6)-biotinyl-L-lysyl-[protein] + malonyl-CoA [RHEA:54728]
  Cofactors: Zn(2+)
  Location: Cytoplasm
  Evidence for the pathway: by sequence model
